microRNA: cgr-miR-29b-3p
Species: Cricetulus griseus
Database: miRTarBase
Content: experimentally tested microRNA to target interactions; genes are those of the organism named

Repressed targets with strong evidence (1):
- Dicer1 (dicer 1, ribonuclease III): Luciferase reporter assay, qRT-PCR, Western blot; PMID 28137615
